A KEGG ortholog group

## Pathways
- Mycolic acid biosynthesis (map00074)

Name of this ortholog: cyclopropane mycolic acid synthase PcaA
KEGG ortholog K26591
Symbol: pcaA, umaA2

## Genes in model organisms
- Mycobacterium tuberculosis H37Rv: pcaA

## Cross-references
- COG: COG2230

## References
- PaweLczyk J and Kremer L. The Molecular Genetics of Mycolic Acid Biosynthesis. Microbiol Spectr 2:MGM2-0003-2013 (2014) doi:10.1128/microbiolspec.MGM2-0003-2013
- Glickman MS et al. A novel mycolic acid cyclopropane synthetase is required for cording, persistence, and virulence of Mycobacterium tuberculosis. Mol Cell 5:717-27 (2000) doi:10.1016/s1097-2765(00)80250-6
